MNXR131265: 2,6-dioxo-6-phenylhexa-3-enoate hydrolase

Reaction: (2E)-2-hydroxypenta-2,4-dienoate + acetate = 2-Hydroxy-6-oxo-6-methyl-2,4-dienoate + H2O
Not balanced or not checked.
Compounds:
- (2E)-2-hydroxypenta-2,4-dienoate (MNXM1107795; chebi:60886), C5H5O3, charge -1, SMILES C=C/C=C(/O)C(=O)[O-]
- acetate (MNXM26; chebi:30089), C2H3O2, charge -1, SMILES CC(=O)[O-]
- 2-Hydroxy-6-oxo-6-methyl-2,4-dienoate (MNXM165939; sabiorkM:27642)
- H2O (WATER; mnx:WATER), H2O, charge 0, SMILES [H]O[H]
EC numbers: 3.1.1; 3.7.1.8 (2,6-dioxo-6-phenylhexa-3-enoate hydrolase)

The same reaction in each source database:
- SABIO-RK 12369: H2O + 2-Hydroxy-6-oxo-6-methyl-2,4-dienoate = Acetate + 2-Hydroxy-2,4-pentadienoate
